Light signaling mediated by OPN4 receptor via G-alpha-s (activatory) (Human)
GO-CAM causal activity model. Organism: Homo sapiens.
Gene products: ADCY6, GNAS, OPN4

Activities in causal order:
1. G protein-coupled photoreceptor activity, enabled by OPN4 [PMID 35274137]
   input: GNAS [PMID 35274137]
   occurs in: plasma membrane [PMID 35274137]
   part of: adenylate cyclase-activating G protein-coupled receptor signaling pathway (part of phototransduction) [PMID 35274137]
   small-molecule activator (+): all-trans-retinal
   directly positively regulates (+) step 2 (GNAS G protein activity) [PMID 8463333]

2. G protein activity, enabled by GNAS [PMID 17110384]
   occurs in: cytoplasmic side of plasma membrane [PMID 12135370]
   part of: adenylate cyclase-activating G protein-coupled receptor signaling pathway [PMID 17110384]
   directly positively regulates (+) step 3 (ADCY6 adenylate cyclase activity) [PMID 17110384]

3. adenylate cyclase activity, enabled by ADCY6 [PMID 17916776, PMID 23842570]
   output: 3',5'-cyclic AMP [PMID 17916776, PMID 23842570]
   part of: adenylate cyclase-activating G protein-coupled receptor signaling pathway [PMID 17110384]